RHEA:56236: 1-(9Z-octadecenoyl)-sn-glycero-3-phosphoethanolamine + sn-glycerol 3-phosphocholine = (9Z-octadecenoyl)-sn-glycero-3-phosphocholine + sn-glycero-3-phosphoethanolamine

Left side:
- 1-(9Z-octadecenoyl)-sn-glycero-3-phosphoethanolamine [1-oleoyl-sn-glycero-3-phosphoethanolamine zwitterion]: CHEBI:74971; formula C23H46NO7P, charge 0; SMILES CCCCCCCC/C=C\CCCCCCCC(=O)OC[C@@H](O)COP(=O)([O-])OCC[NH3+]
- sn-glycerol 3-phosphocholine [choline alfoscerate]: CHEBI:16870; formula C8H20NO6P, charge 0; SMILES C[N+](C)(C)CCOP(=O)([O-])OC[C@H](O)CO
Right side:
- (9Z-octadecenoyl)-sn-glycero-3-phosphocholine [oleoyl-sn-glycero-3-phosphocholine]: CHEBI:76083; formula C26H52NO7P, charge 0; SMILES *OC[C@H](COP(=O)([O-])OCC[N+](C)(C)C)O*
- sn-glycero-3-phosphoethanolamine [2-ammonioethyl (2R)-2,3-dihydroxypropyl phosphate zwitterion]: CHEBI:143890; formula C5H14NO6P, charge 0; SMILES [NH3+]CCOP(=O)([O-])OC[C@H](O)CO
Reaction SMILES (left to right): CCCCCCCC/C=C\CCCCCCCC(=O)OC[C@@H](O)COP(=O)([O-])OCC[NH3+].C[N+](C)(C)CCOP(=O)([O-])OC[C@H](O)CO>>*OC[C@]([H])(COP(=O)([O-])OCC[N+](C)(C)C)O*.[NH3+]CCOP(=O)([O-])OC[C@H](O)CO
Status: approved, chemically balanced.

Enzymes curated in Swiss-Prot (1 proteins, 1 organisms):
- Saccharomyces cerevisiae (strain ATCC 204508 / S288c) (Baker's yeast): GPC1, Glycerophosphocholine acyltransferase 1 (P48236; physiological direction left-to-right; experimental; PMID:27758859)

Literature: PMID:27758859
